Pathway figure: NKG2D receptor–mediated NK cell function is regulated by inhibitory Ly49 receptors
Paper: NKG2D receptor–mediated NK cell function is regulated by inhibitory Ly49 receptors. Jeyarani Regunathan, et al. Blood. ;105(1):233-240. PMC3889208, Figure 7
Possible Homo sapiens genes, matched automatically to the figure's text: NFKB1, KLRK1, HCST, NR0B2, PTPN6, PTPN11, LAT, LCP2, TYROBP

Caption: (A) Diagram depicting the hypothesized interactions between activating NKG2D and inhibitory Ly49 pathways. Binding of H60 with NKG2D receptor leads to phosphorylation of DAP10 or DAP12, resulting in recruitment of protein tyrosine kinases (PTKs) belonging to the SFK family. The subsequent activation of PTKs results in the phosphorylation of downstream signaling proteins, eventually leading to nuclear translocation of NF-κB. Phosphorylation of ITIM sequences at the cytoplasmic domain of Ly49 molecules recruits and activates phosphatases, which in turn dephosphorylate substrates that are part of the NKG2D activation pathway. This results in the impaired translocation of NF-κB into the nuclei. (B) Gel-shift analysis was performed using nuclear extracts from fresh NK cells incubated with indicated target cells at a 40:1 E / T ratio for 2 hours at 37°C. Supershift analysis was performed on nuclear extracts from NK cells incubated with ST63 in the presence of 32P-labelled oligonucleotide and a mAb specific for NF-κB subunit, p50. Data presented are representative of 2 independent experiments.
